Organism: Homo sapiens
Source: UniProt tissue, tissue

Members (23):
- BRS3, DNAJB6, DZIP1, FIGLA, IQCH, KNL1, MAGEC2, MGA, NANOS3, PFN4, PHF7, PUM2, RBMXL2, RHOXF1, RHOXF2, RHOXF2B, SLC28A2, STK36, TAF1L, TEX15, TEX44, TTC17, WDR77

Category: Germ cells